Reaction: H2O + L-Valyl-tRNA(Val) <-> L-Valine + tRNA(Val) (SABIO-RK)

Escherichia coli: valine---tRNA ligase (EC 6.1.1.9), valS (P07118). Source: Crucial role of conserved lysine 277 in the fidelity of tRNA aminoacylation by Escherichia coli valyl-tRNA synthetase (PMID 12475234).
  H2O + L-Valyl-tRNA(Val) => L-Valine + tRNA(Val); cofactor Mg2+; recombinant; pH 7.5, 25 °C; concentration(Mg2+) 0.007 M, concentration(unknown compound) 1e-07 M, kcat 0.00016 s^-1, concentration(L-Valyl-tRNA(Val)) 7.7e-07 M
  L-Valyl-tRNA(Val) + H2O => tRNA(Val) + L-Valine; cofactor Mg2+; concentration(Enzyme) 1e-07 M, kcat 0.0068 s^-1, concentration(L-Valyl-tRNA(Val)) 7.7e-07 M, concentration(Mg2+) 0.007 M